Reaction: Indomethacin <-> Indomethacin (SABIO-RK)

Rattus norvegicus: enzyme, Slc22a7 (Q5RLM2). Source: Functional characterization of rat organic anion transporter 2 in LLC-PK1 cells (PMID 11504818).
  - Indomethacin => Indomethacin; tissue liver; rate law Michaelis-Menten; recombinant; 37 °C; Vmax 1.477e-09 ± 1.15e-10 mol s^-1 g^-1, Km(Indomethacin) 3.66e-07 ± 6.2e-08 M